Exploring the mechanism of Shengmai Yin for coronary heart disease based on systematic pharmacology and chemoinformatics
Exploring the mechanism of Shengmai Yin for coronary heart disease based on systematic pharmacology and chemoinformatics. Yan Jiang, et al. Biosci Rep. 2020 Jun 26;40(6):BSR20200286. PMC7286881, Figure 4

. Signaling pathways of CHD Genes’ PPI Network (red diamond stands for signaling pathway; blue circle stands for CHD genes).

Text mining of the figure suggests these Homo sapiens genes: AGT, ACE, FABP2, LPL, PLAT, KNG1, PPARG, FN1, MMP3, MMP9, PPARD, LIPE, NPY, F7, HLA-DRB1, FGB, FGA, FGF2, KDR, HMGCR, FGF21, ADRB2, F2, LTA, PLTP, SERPINC1, CCL2, LEPR, VEGFA, IFNG, FLT1, AGTR2, PTGS2, VWF, THBS1, ACE2, TF, IL18, HIF1A, HMOX1, NPPA, NOS3, TNF, CAT, RS1
